PIH1D1: pathway-derived functional interactions
Reactome functional interaction network. Organism: Homo sapiens.

PIH1D1 is acted on by [expression control] GTF2B.